IL27RA+IL12RB2
Organism: Homo sapiens

Ligands in cell-cell communication lists:
1. IL27+IL12A: listed by ICELLNET v2; Cytokine: type 1; PMID 24743305